Curated chemical-gene interactions, Comparative Toxicogenomics Database
Organism: Sus scrofa

Effects on cell and tissue processes:
- [deoxynivalenol affects regulation of cellular metabolic process] which results in decreased abundance of the compound, in Intestinal Mucosa, Cell Line (PMID 35307453)

Compound: glycyltyrosine (MeSH C022013)
